Reactions and enzymes of one metabolic pathway
1. ATP + L-glutamate + NH3 = ADP + phosphate + L-glutamine
   enzyme: glutamine synthetase (EC 6.3.1.2) [Homo sapiens GLUL; Mus musculus Glul; Saccharomyces cerevisiae S288C GLN1; Escherichia coli K-12 glnA; Arabidopsis thaliana GLN1-1, GLN1-2, GLN1-3, GLN1-4, GLN1-5, GLN2; Bacillus subtilis subsp. subtilis str. 168 glnA]
   note: natural substrates
   ids: KEGG R00253; MetaCyc GLUTAMINESYN-RXN; SABIO-RK 760; BRENDA BR6443
Gene names in square brackets are Swiss-Prot proteins with that EC number.

Pathway: L-glutamine biosynthesis I (MetaCyc pathway; reactions matched in BKMS-react)